GTPase HRas with GDP (GTPase HRas, HRAS, UniProt P01112)

Organism: Homo sapiens
Cofactors: Guanosine diphosphate

Reactions it takes part in:
GTPase HRas with GDP + Guanosine triphosphate => GTPase HRas with GTP + Guanosine diphosphate; catalysed by Rap guanine nucleotide exchange factor 2 with cAMP
GTPase HRas with GDP + Guanosine triphosphate => GTPase HRas with GTP + Guanosine diphosphate; catalysed by GRB2-SOS-IRS-SHC complex
GTPase HRas with GDP => GTPase HRas with GTP; catalysed by Specific adaptor molecules
GTPase HRas with GDP => Ral guanine nucleotide dissociation stimulator
GTPase HRas with GDP => PI3K

Regulation:
Specific adaptor molecules activates (+) GTPase HRas with GDP
GTPase HRas with GDP activates (+) RAF1
GTPase HRas with GTP activates (+) GTPase HRas with GDP